Biosynthesis of chlorizidine A in Streptomyces sp. CNH-287

Organism: Streptomyces sp. CNH-287 (NCBI taxon 1288082)
Biosynthetic class: NRPS, Type I; PKS, Type I
Locus: KF585133.1. Evidence linking the locus to the compound: Knock-out studies; Enzymatic assays; Heterologous expression
Annotation: completeness complete, quality questionable.

Compounds
chlorizidine A: C18H10Cl4N2O3, 441.9446 Da; SMILES OC1=CC2=C(C(=O)N3C(Cl)=C(Cl)C=C23)C(O)=C1[C@@H]1CCC2=CC(Cl)=C(Cl)N12; bioactivity: cytotoxic; database ids npatlas:NPA08760

Genes, in cluster order
clz1 (AHA12073.1; 516 aa, - strand): sugar kinase. predicted role: biosynthetic, additional
clz2 (AHA12074.1; 191 aa, - strand): putative sterol carrier protein
clz3 (AHA12075.1; 265 aa, + strand): enoyl-acyl carrier protein reductase. predicted role: biosynthetic, additional; domains adh_short_C2
clz4 (AHA12076.1; 393 aa, + strand): crotonyl-CoA carboxylase reductase
clz5 (AHA12077.1; 448 aa, + strand): flavin-dependent halogenase. predicted role: biosynthetic, additional; domains Trp_halogenase
clz6 (AHA12078.1; 2964 aa, + strand): polyketide synthase type 1. predicted role: biosynthetic; domain order PKS_KS(Hybrid-KS) - PKS_AT - PKS_PP - PKS_KS(Hybrid-KS) - PKS_AT - PKS_DH - PKS_KR - PKS_PP
clz7 (AHA12079.1; 1432 aa, + strand): polyketide synthase type 1. predicted role: biosynthetic; domain order PKS_KS(Hybrid-KS) - PKS_AT - PKS_PP - TD
clz8 (AHA12080.1; 545 aa, + strand): flavin-dependent halogenase. predicted role: biosynthetic, additional
clz9 (AHA12081.1; 506 aa, + strand): flavin-dependent oxidase. role: tailoring (shown by knock-out; activity assay)
clz10 (AHA12082.1; 84 aa, + strand): acyl carrier protein. predicted role: biosynthetic, additional; domain order PP-binding
clz11 (AHA12083.1; 427 aa, + strand): 3-oxoacyl-acyl carrier protein synthase. predicted role: biosynthetic, additional; domain order PKS_KS(Iterative-KS)
clz12 (AHA12084.1; 221 aa, + strand): transcriptional regulator. predicted role: regulatory
clz13 (AHA12085.1; 210 aa, + strand): transcriptional regulator. predicted role: regulatory
clz14 (AHA12086.1; 487 aa, - strand): amino acid adenyltransferase. predicted role: biosynthetic, additional; domain order AMP-binding
clz15 (AHA12087.1; 379 aa, - strand): acyl-CoA dehydrogenase. predicted role: biosynthetic, additional; domains Acyl-CoA_dh_N, Acyl-CoA_dh_M, Acyl-CoA_dh_1
clz16 (AHA12088.1; 447 aa, + strand): Na/H exchanger. predicted role: transport
clz17 (AHA12089.1; 268 aa, + strand): phosphopantetheinyl transferase. predicted role: biosynthetic, additional; domain order ACPS
clz18 (AHA12090.1; 96 aa, + strand): L-proline carrier protein
clz19 (AHA12091.1; 234 aa, + strand): transcriptional regulator. predicted role: regulatory
clz20 (AHA12092.1; 207 aa, + strand): transcriptional regulator. predicted role: regulatory
clz21 (AHA12093.1; 239 aa, + strand): thioesterase. predicted role: biosynthetic, additional; domain order Thioesterase
clz22 (AHA12094.1; 292 aa, - strand): trypsin-like protease
clz23 (AHA12095.1; 504 aa, - strand): transporter. predicted role: transport
clz24 (AHA12096.1; 198 aa, - strand): NADPH-dependent FMN reductase
clz25 (AHA12097.1; 245 aa, + strand): transcriptional regulator. predicted role: regulatory
clz26 (AHA12098.1; 156 aa, + strand): transposase

Assembly line
Module 1 on clz6 (PKS modular): ketosynthase - acyltransferase - ACP
Module 2 on clz6 (PKS modular): ketosynthase - acyltransferase - ACP
Module 3 on clz7 (PKS modular): ketosynthase - acyltransferase - ACP

References: PMID 24246014, PMID 23405849